Pathway figure: Matrix Metalloproteinase 3: A Promoting and Destabilizing Factor in the Pathogenesis of Disease and Cell Differentiation
Paper: Matrix Metalloproteinase 3: A Promoting and Destabilizing Factor in the Pathogenesis of Disease and Cell Differentiation. Jiangtao Wan, et al. Front Physiol. 2021;12:663978. PMC8283010, F3
Automatic matches of the figure's words to Homo sapiens gene names (unchecked): TRA, TRAF2, CDH1, TNF, MMP3, PLG, IL1B, CEBPB

Caption: The mechanism by which TNF-α and IL-1β regulate MMP-3 expression in OA. This figure presented three pathways (NF-κb pathway, MAPK pathway, and PI3K/Akt pathway) that have been mentioned a lot when discussing the regulation of MMP-3 expression. TNF-α can bind to its traditional receptor TNFRI or non-classic receptor TNFRII and pass the signal through both NF-κb pathway. The transcriptional factor NF-κb could bind to the promoter of MMP3 gene and regulate MMP-3 expression. The binding of TNF-α and its receptors could also activate the TAK1 and then pass the signal through MAPK pathway. IL-1β could bind to its receptor and regulate MMP-3 expression through PI3K/Akt pathway.
